MNXR206323: reaction in the MetaNetX namespace

Reaction: 2-Azaniumylethyl (2-hydroxy-3-octadec-9-enoyloxypropyl) phosphate (MNXM1373245) [side 1] = 2-Azaniumylethyl (2-hydroxy-3-octadec-9-enoyloxypropyl) phosphate (MNXM1373245) [side 2]
Mass and charge balanced. Transport between compartments.

The same reaction in each source database:
- VMH PEOLE_HSt1e: 1-Oleoylglycerophosphoethanolamine (Delta 9) [extracellular] => 1-Oleoylglycerophosphoethanolamine (Delta 9) [cytosol]
